L-threonine degradation via oxydo-reductase pathway in Escherichia coli O139:H28 (strain E24377A / ETEC)

Class: Amino-acid degradation

Sub-pathway: glycine from L-threonine
Step 1 of 2: L-threonine 3-dehydrogenase, gene tdh (EcE24377A_4120), UniProt A7ZTH0, EC 1.1.1.103
  L-threonine + NAD(+) = (2S)-2-amino-3-oxobutanoate + NADH + H(+) [RHEA:13161]
  Cofactors: Zn(2+)
  Location: Cytoplasm
  Evidence for the pathway: by sequence model
